Reaction: acetate (MNXM26) + 4-hydroxybenzaldehyde (MNXM577) = 3-hydroxy-3-(4-hydroxyphenyl)propanoate (MNXM805517)
Mass and charge balanced.
Compounds:
- acetate (MNXM26; chebi:30089), C2H3O2, charge -1, SMILES CC(=O)[O-]
- 4-hydroxybenzaldehyde (MNXM577; chebi:17597), C7H6O2, charge 0, SMILES O=CC1=CC=C(O)C=C1
- 3-hydroxy-3-(4-hydroxyphenyl)propanoate (MNXM805517; chebi:229975), C9H9O4, charge -1, SMILES O=C([O-])CC(O)C1=CC=C(O)C=C1

The same reaction in each source database:
- KEGG: 3-Hydroxy-3-(4-hydroxyphenyl)propanoate <=> 4-Hydroxybenzaldehyde + Acetate
- Rhea: 3-hydroxy-3-(4-hydroxyphenyl)propanoate = 4-hydroxybenzaldehyde + acetate

Names: 4-coumarate hydratase/lyase
EC numbers: 4.1.2.66 (4-coumarate hydratase/lyase)
Source identifiers: KEGG R13288, Rhea 79455
MetaNetX MNXR203036
